Automatic matches of the figure's words to Homo sapiens gene names (unchecked): MLKL, FAS, FADD, RIPK1, RIPK3, BID, BAX, APAF1, XIAP

Caption: The host’s innate IR to Mtb infection triggers apoptosis and necroptosis. Apoptosis can occur via the extrinsic or intrinsic caspase-dependent and -independent pathways. Necroptosis is mediated by the phosphorylation of the MLKL protein. The black pointed head arrows indicate activating processes, while red blunt head arrows indicate inhibition. The green pointed head arrows show caspase-independent apoptotic pathways. Generated by Biorender.com
Paper: Cell death pathways in response to Mycobacterium tuberculosis and other mycobacterial infections. Md Atik Faysal, et al. Infect Immun. 2025 Oct;93(10). PMC12519786, F2
Pathway figure: Host’s innate IR to Mtb infection triggers apoptosis and necroptosis
